Enzyme: MOS
Organism: Homo sapiens
Modification: phosphorylation
Protein name: Proto-oncogene serine/threonine-protein kinase mos

Substrates and sites (the sources may list a subunit or partner of the modifying enzyme):
- MAP2K1: Ser218 [PhosphoSite, REACH; PMID 10561505]; Ser222 [PhosphoSite, REACH, SIGNOR; PMID 10561505, 7731726]
- MOS: Ser3 [KEA; PMID 9632642]
- VIM: Thr458 [HPRD, PhosphoSite, phosphoELM]; Ser459 [HPRD, PhosphoSite, phosphoELM]